Candidate Homo sapiens genes, from OCR of the figure and alias matching: RMRP, PARP1, GRSF1, SIRT1, EGR1, EPO

Caption: The mitonuclear communication. a Noncoding RNA in nucleus-mitochondria regulation (using lnc RMRP as an example). The lnc RMRP transcribed in nucleus is translocated in the mitochondria and targets the mtDNA, while the mtDNA encoding small noncoding RNA (snmtRNA) can be transferred to the nucleus. Both processes require the cooperation of RNA-binding proteins such as HuR and GRSF1. b Anterograde regulation. Different cytoplasmic stressors initiate several signaling pathways and activate the same co-activator PGC1α, which subsequently stimulates different transcription factors and nuclear receptors as shown in Fig. 3. The downstream signaling of these transcription factors and nuclear receptors regulates mitochondrial biogenesis. Not all transcription factors, co-activators, and co-repressors are shown in Fig. 3 (see Refs [, ]). c Retrograde regulation. Retrograde signaling is triggered by OXPHOS dysfunction and mtDNA defects, which result in the loss of mitochondria potential. The retrograde pathway involves Cn-calcium signaling, AMPK signaling, and activation of molecules such as HnRNP A2, which is a cancer hallmark. Retrograde regulation also increases the expression of certain epigenetic modulators that regulate the nuclear epigenome
Paper: Communication between mitochondria and other organelles: a brand-new perspective on mitochondria in cancer. MengFang Xia, et al. Cell Biosci. 2019;9:27. PMC6425566, F3
Pathway figure: Mitonuclear communication
